Organism: Bacillus subtilis 168
Source: SubtiWiki functional category

Genes and their functions:
- lplD (BSU_07130): utilization of pectin
   product: alpha-galacturonidase
   reaction: cleavage of alpha-1,4-di-galacturonate [PMID 23416295]; [(1→4)-α-D-galacturonosyl](n) + H2O => [(1→4)-α-D-galacturonosyl](n-1) + α-D-galacturonate (according to UniProt)
   cofactors: NAD, Mn(2+) [PMID 23416295]
- msmX (BSU_38810): uptake of maltodextrin, melibiose (probably), and galactooligosaccharides
   product: multiple sugar ABC transporter (ATP-binding protein)
- rhgR (BSU_07010): regulation of pectin utilization
   product: transcriptional activator of the rhamnogalacturonan operon
   effectors: interaction with HPr(His)-P]] (occurs in the absence of preferred carbon sources) stimulates YesS activity [PMID 19651770]
   localization: cell membrane (according to UniProt)
- rhiF (BSU_06980): uptake of rhamnose oligosaccharides
   product: rhamnose oligosaccharide ABC transporter
   localization: cell membrane [PMID 10092453]
- rhiG (BSU_06990): uptake of rhamnose oligosaccharides
   product: rhamnose oligosaccharide ABC transporter
   localization: cell membrane [PMID 10092453]
- rhiL (BSU_06970): uptake of rhamnose oligosaccharides
   product: rhamnose oligosaccharide ABC transporter
   localization: associated to the membrane (via rhiF-rhiG) [PMID 10092453]
- rhiN (BSU_07000): intracellular degradation of disaccharides generated by yesX
   product: galacturonyl hydrolase, catalyses intracellular degradation of disaccharides generated by yesX
   reaction: 2-O-(4-deoxy-β-L-threo-hex-4-enopyranuronosyl)-α-L-rhamnopyranose + H2O => 5-dehydro-4-deoxy-D-glucuronate + L-rhamnopyranose (according to UniProt)
   localization: cytoplasm (according to Swiss-Prot)
- ybcM (BSU_01900): unknown
   localization: cell membrane (according to UniProt)
- yesT (BSU_07020): pectin utilization
   product: rhamnogalacturonan esterase
- yesV (BSU_07040): unknown
- yesW (BSU_07050): utilization of rhamnogalacturonan
   product: rhamnogalacturonan lyase, generates oligosaccharides
   reaction: Endotype eliminative cleavage of L-alpha-rhamnopyranosyl-(1->4)-alpha-D-galactopyranosyluronic acid bonds of rhamnogalacturonan I domains in ramified hairy regions of pectin leaving L-rhamnopyranose at the reducing end and 4-deoxy-4,5-unsaturated D-galactopyranosyluronic acid at the non-reducing end (according to UniPort)
   localization: secreted (according to Swiss-Prot)
- yesX (BSU_07060): utilization of rhamnogalacturonan
   product: rhamnogalacturonan lyase, degrades oligo- to disaccharides
   reaction: Exotype eliminative cleavage of alpha-L-rhamnopyranosyl-(1->4)-alpha-D-galactopyranosyluronic acid bonds of rhamnogalacturonan I oligosaccharides containing alpha-L-rhamnopyranose at the reducing end and 4-deoxy-4,5-unsaturated D-galactopyranosyluronic acid at the non-reducing end. The products are the disaccharide 2-O-(4-deoxy-beta-L-threo-hex-4-enopyranuronosyl)-alpha-L-rhamnopyranose and the shortened rhamnogalacturonan oligosaccharide containing one 4-deoxy-4,5-unsaturated D-galactopyranosyluronic acid at the non-reducing end (according to UniProt)
   localization: secreted (according to Swiss-Prot)
- yesY (BSU_07070): unknown
- yesZ (BSU_07080): unknown
   product: beta-galactosidase
   EC: 3.2.1.23
   reaction: Hydrolysis of terminal non-reducing beta-D-galactose residues in beta-D-galactosides (according to UniProt)
- yetA (BSU_07090): utilization of rhamnogalacturonan
   product: putative exo-rhamnogalacturonan lyase
- ytcP (BSU_30170): uptake of polygalacturonan and rhamnogalacturonan
   product: polygalacturonan and rhamnogalacturonan ABC transporter (permease)
   localization: cell membrane [PMID 10092453]
- ytcQ (BSU_30160): uptake of polygalacturonan and rhamnogalacturonan
   product: polygalacturonan and rhamnogalacturonan ABC transporter (solute-binding lipoprotein)
   localization: associated to the membrane (via ytcP-yteP) [PMID 10092453]
- yteP (BSU_30135): uptake of polygalacturonan and rhamnogalacturonan
   product: polygalacturonan and rhamnogalacturonan ABC transporter (permease)
   localization: cell membrane [PMID 10092453]
- yteR (BSU_30120): intracellular degradation of disaccharides generated by yesX
   product: galacturonyl hydrolase, catalyses intracellular degradation of disaccharides generated by yesX

This is the category Utilization of pectin

Parent categories: Metabolism > Carbon metabolism > Utilization of specific carbon sources
